Pathway figure: UDP-GlcNAc and UDP-GalNAc biosynthetic pathways
Paper: Identification of a Direct Biosynthetic Pathway for UDP–N-Acetylgalactosamine from Glucosamine-6-Phosphate in Thermophilic Crenarchaeon Sulfolobus tokodaii. Mohammad Dadashipour, et al. J Bacteriol. 2018 May 15;200(10):e00048-18. PMC5915783, F1
Text mining of the figure suggests these Homo sapiens genes: GBGT1

Caption: Outline of the predicted and confirmed UDP-GlcNAc and UDP-GalNAc biosynthetic pathways. The chemical names within boxes are sugar compounds in these metabolic pathways. The enzymatic activity required for each step is shown within parentheses as a roman numeral. Arrows labeled a and b are the predicted reactions required for the construction of the distinct UDP-GalNAc biosynthetic pathway (shown on the left) and analyzed in this work. The dashed arrow labeled c indicates the known UDP-GalNAc biosynthetic pathway. The stippled background indicates the UDP-GalNAc biosynthetic pathway present in S. tokodaii identified in this study. Each cofactor used for each reaction is shown alongside the reaction. The ST designations indicate the protein catalyzing the corresponding reaction identified from S. tokodaii, and the underlined designations indicate the proteins characterized in this study.
